Pathway: glycine biosynthesis
Organism: Streptococcus pneumoniae (strain ATCC 700669 / Spain 23F-1)

Class: Amino-acid biosynthesis

Sub-pathway: glycine from L-serine
Step 1 of 1: Serine hydroxymethyltransferase, gene glyA (SPN23F09470), UniProt B8ZPH5, EC 2.1.2.1
  (6R)-5,10-methylene-5,6,7,8-tetrahydrofolate + glycine + H2O = (6S)-5,6,7,8-tetrahydrofolate + L-serine [RHEA:15481]
  Cofactors: pyridoxal 5'-phosphate
  Location: Cytoplasm
  Function: Catalyzes the reversible interconversion of serine and glycine with tetrahydrofolate (THF) serving as the one-carbon carrier. This reaction serves as the major source of one-carbon groups required for the biosynthesis of purines, thymidylate, methionine, and other important biomolecules. Also exhibits THF-independent aldolase activity toward beta-hydroxyamino acids, producing glycine and aldehydes, via a retro-aldol mechanism.
  Evidence for the pathway: by sequence model
